Organism: Streptomyces griseus subsp. griseus (strain JCM 4626 / CBS 651.72 / NBRC 13350 / KCC S-0626 / ISP 5235)

Sub-pathway: N-acetyl-alpha-D-glucosamine 1-phosphate from alpha-D-glucosamine 6-phosphate (route II)
Step 2 of 2: Bifunctional protein GlmU, gene glmU (SGR_4384), UniProt B1VUI7, EC 2.7.7.23, 2.3.1.157
  alpha-D-glucosamine 1-phosphate + acetyl-CoA = N-acetyl-alpha-D-glucosamine 1-phosphate + CoA + H(+) [RHEA:13725]
  N-acetyl-alpha-D-glucosamine 1-phosphate + UTP + H(+) = UDP-N-acetyl-alpha-D-glucosamine + diphosphate [RHEA:13509]
  Cofactors: Mg(2+)
  Location: Cytoplasm
  Evidence for the pathway: by sequence model

Sub-pathway: UDP-N-acetyl-alpha-D-glucosamine from N-acetyl-alpha-D-glucosamine 1-phosphate
Step 1 of 1: Bifunctional protein GlmU, gene glmU (SGR_4384), UniProt B1VUI7, EC 2.7.7.23, 2.3.1.157
  alpha-D-glucosamine 1-phosphate + acetyl-CoA = N-acetyl-alpha-D-glucosamine 1-phosphate + CoA + H(+) [RHEA:13725]
  N-acetyl-alpha-D-glucosamine 1-phosphate + UTP + H(+) = UDP-N-acetyl-alpha-D-glucosamine + diphosphate [RHEA:13509]
  Cofactors: Mg(2+)
  Location: Cytoplasm
  Function: Catalyzes the last two sequential reactions in the de novo biosynthetic pathway for UDP-N-acetylglucosamine (UDP-GlcNAc). The C-terminal domain catalyzes the transfer of acetyl group from acetyl coenzyme A to glucosamine-1-phosphate (GlcN-1-P) to produce N-acetylglucosamine-1-phosphate (GlcNAc-1-P), which is converted into UDP-GlcNAc by the transfer of uridine 5-monophosphate (from uridine 5-triphosphate), a reaction catalyzed by the N-terminal domain.
  Evidence for the pathway: by sequence model

Pathway: UDP-N-acetyl-alpha-D-glucosamine biosynthesis (nucleotide-sugar biosynthesis) in Streptomyces griseus subsp. griseus (strain JCM 4626 / CBS 651.72 / NBRC 13350 / KCC S-0626 / ISP 5235).
